Silica Gel
Mus musculus, Comparative Toxicogenomics Database, MeSH D058428

Silica Gel results in increased expression of mRNA:
- Prl2c2 (PMID 9006111)
